The High-density Elastomeric Chloride Nanochannel (HME-CN) Family (TC 1.D.233)

Transporter Classification Database family. Class 1: Channels/Pores; subclass 1.D: Non-Ribosomally Synthesized Channels.

The High-density Mechanosensitive Elastomeric Chloride Nanochannel (HMECN) Family Mechanosensitive ion channels play crucial roles in physiological activities, where small mechanical stimuli induce membrane tension, trigger the ion channels' deformation, and are further transformed into significant electrochemical signals. Artificial ion channels with stiff moduli have been developed to mimic mechanosensory behaviors, exhibiting an electrochemical response by high-pressure-induced flow. However, fabricating flexible mechanosensitive channels capable of regulating specific ion transport upon dramatic deformation has remained a challenge. Li et al. 2023 demonstrated bioinspired high-density elastomeric channels self-assembled by polyisoprene-b-poly4-vinylpyridine, which exhibit ultra-mechanosensitive chloride ion transport resulting from nanochannel deformation. The PI-formed continuous elastic matrix can transmit external forces into internal tensions, while P4VP forms transmembrane chloride channels that undergo dramatic deformation and respond to mechanical stimuli. The integrated and flexible chloride channels present a dramatic and stable electrochemical signal toward a low pressure of 0.2 mbar. This demonstrates the artificial mechanosensory chloride channels, which could provide a promising avenue for designing flexible and responsive channel systems (Li et al. 2023).